Iron-sulfur cluster biosynthesis in Salmonella schwarzengrund (strain CVM19633)

Class: Cofactor biosynthesis

Member: Cysteine desulfurase IscS, gene iscS (SeSA_A2783), UniProt B4TRX5, EC 2.8.1.7
  (sulfur carrier)-H + L-cysteine = (sulfur carrier)-SH + L-alanine [RHEA:43892]
  Cofactors: pyridoxal 5'-phosphate
  Location: Cytoplasm
  Function: Master enzyme that delivers sulfur to a number of partners involved in Fe-S cluster assembly, tRNA modification or cofactor biosynthesis. Catalyzes the removal of elemental sulfur and selenium atoms from cysteine and selenocysteine to produce alanine. Functions as a sulfur delivery protein for Fe-S cluster synthesis onto IscU, an Fe-S scaffold assembly protein, as well as other S acceptor proteins. Also functions as a selenium delivery protein in the pathway for the biosynthesis of selenophosphate.
  Evidence for the pathway: by sequence model
Member: Cysteine desulfuration protein SufE, gene sufE (SeSA_A1471), UniProt B4TUT6
  Location: Cytoplasm
  Function: Participates in cysteine desulfuration mediated by SufS. Cysteine desulfuration mobilizes sulfur from L-cysteine to yield L-alanine and constitutes an essential step in sulfur metabolism for biosynthesis of a variety of sulfur-containing biomolecules. Functions as a sulfur acceptor for SufS, by mediating the direct transfer of the sulfur atom from the S-sulfanylcysteine of SufS, an intermediate product of cysteine desulfuration process.
  Evidence for the pathway: by sequence model
Member: Cysteine desulfurase, gene sufS (SeSA_A1470), UniProt B4TUT5, EC 2.8.1.7, 4.4.1.16
  (sulfur carrier)-H + L-cysteine = (sulfur carrier)-SH + L-alanine [RHEA:43892]
  L-selenocysteine + AH2 = hydrogenselenide + L-alanine + A + H(+) [RHEA:11632]
  Cofactors: pyridoxal 5'-phosphate
  Location: Cytoplasm
  Function: Cysteine desulfurases mobilize the sulfur from L-cysteine to yield L-alanine, an essential step in sulfur metabolism for biosynthesis of a variety of sulfur-containing biomolecules. Component of the suf operon, which is activated and required under specific conditions such as oxidative stress and iron limitation. Acts as a potent selenocysteine lyase in vitro, that mobilizes selenium from L-selenocysteine. Selenocysteine lyase activity is however unsure in vivo.
  Evidence for the pathway: by sequence model
